A pathway in Saccharomyces cerevisiae.

Steps of the pathway (the order is not curated; it follows the arrows of the diagram):
1. L-glutamate + H⁺ is converted to 4-aminobutanoate + CO₂ (catalysed by GAD1)
2. 4-aminobutanoate + 2-oxoglutarate is converted to succinate semialdehyde + L-glutamate (catalysed by UGA1)
3. succinate semialdehyde + (H₂O, NAD(P)+) is converted to succinate + (NAD(P)H, H⁺) (catalysed by UGA2)

Gene products (3): UGA2, GAD1, UGA1

Small molecules: H₂O (ChEBI 15377), L-glutamate (ChEBI 29985), succinate semialdehyde (ChEBI 57706), CO₂ (HMDB01967), 2-oxoglutarate (ChEBI 16810), NAD(P)H (ChEBI 13392), 4-aminobutanoate (CHEBI:59888), succinate (ChEBI 30031), L-glutamate (CHEBI:29985), NAD(P)+ (ChEBI 13390), H⁺ (HMDB59597)

Pathway name: Glutamate degradation I
Saccharomyces cerevisiae pathway, WikiPathways WP556
Classified as: glutamate degradation pathway I

In S. cerevisiae, the main pathway for glutamate degradation is catalyzed by the glutamate dehydrogenase encoded by GDH2 (WP503). However, glutamate can also by degraded into gamma-aminobutyrate (GABA) by the glutamate decarboxylase Gad1p and then converted into succinate by the enzymes encoded by UGA1 and UGA2.

Based on Yeast Pathways.

References:
- glutamate degradation I Yeast Pathways. URL https://pathway.yeastgenome.org/YEAST/NEW-IMAGE?type=PATHWAY&object=GLUDEG-I-PWY-1